Mitochondrial RNase P complex
Organism: Homo sapiens
Source: HGNC, mainclass

Members (3):
- HSD17B10, PRORP, TRMT10C